ZNF267 (zinc finger protein 267)
Homo sapiens, OmniPath curated transcription factor targets

Targets, with the resources that list them (1):
- MMP10 (matrix metallopeptidase 10): CollecTRI, DoRothEA, DoRothEA-A, ExTRI, HTRI, HTRIdb, SIGNOR, TRRUST; PMID 16054593
